Electron-transferring flavoprotein (cpd12505) in ModelSEED biochemistry

Synonyms: Electron-transfer flavoprotein

KEGG C04253

Formed in:
- Q + Reduced electron-transferring flavoprotein <=> QH2 + Electron-transferring flavoprotein (rxn06692, EC 1.5.5.1)
Consumed in:
- H2O + (CH3)2NH + Electron-transferring flavoprotein <=> Formaldehyde + Methanamine + Reduced electron-transferring flavoprotein (rxn06020, EC 1.5.8.1)
- H2O + (CH3)3N + Electron-transferring flavoprotein <=> Formaldehyde + (CH3)2NH + Reduced electron-transferring flavoprotein (rxn06177, EC 1.5.8.2)
- Propionyl-CoA + Electron-transferring flavoprotein <=> Acrylyl-CoA + Reduced electron-transferring flavoprotein (rxn06691, EC 1.3.99.3)
- Benzylsuccinyl-CoA + 2 Electron-transferring flavoprotein <=> E-Phenylitaconyl-CoA + 2 Reduced electron-transferring flavoprotein (rxn06940, EC 1.3.8.3, 1.3.99.21)
- Acyl-CoA + Electron-transferring flavoprotein <=> Dehydroacyl-CoA + Reduced electron-transferring flavoprotein (rxn39265, EC 1.3.8.8)
- H2O + Sarcosine + Electron-transferring flavoprotein <=> Glycine + Formaldehyde + Reduced electron-transferring flavoprotein (rxn39270)
- Electron-transferring flavoprotein + Short-chain acyl-CoA <=> Dehydroacyl-CoA + Reduced electron-transferring flavoprotein (rxn39284)
- H2O + Dimethylglycine + Electron-transferring flavoprotein <=> Formaldehyde + Sarcosine + Reduced electron-transferring flavoprotein (rxn39304)
- Glutaryl-CoA + Electron-transferring flavoprotein <=> CO2 + Crotonyl-CoA + Reduced electron-transferring flavoprotein (rxn39343)
- 2-Methylbutyryl-CoA + Electron-transferring flavoprotein <=> H+ + Tiglyl-CoA + Reduced electron-transferring flavoprotein (rxn39380, EC 1.3.8.5)
- Isovaleryl-CoA + Electron-transferring flavoprotein <=> Dimethylacryloyl-CoA + Reduced electron-transferring flavoprotein (rxn39441)
- Cyclohex-1-ene-1-carboxyl-CoA + Electron-transferring flavoprotein <=> Cyclohexa-1,5-dienecarbonyl-CoA + Reduced electron-transferring flavoprotein (rxn39933, EC 1.3.8.10)
- Glutaryl-CoA + Electron-transferring flavoprotein <=> Glutaconyl-1-CoA + Reduced electron-transferring flavoprotein (rxn39990)
- Cyclohexane-1-carboxyl-CoA + Electron-transferring flavoprotein <=> Cyclohex-1-ene-1-carboxyl-CoA + Reduced electron-transferring flavoprotein (rxn40353, EC 1.3.8.11)